One subsystem of Bordbar2011_HumanErythrocyte_MetabolicNetwork (BioModels MODEL1106080000), a genome-scale metabolic model of Homo sapiens: 2 reactions and 2 genes.

reaction | equation | compartment | EC | gene rule | PMID
glutamine synthetase | ATP + L-Glutamate + Ammonium → ADP + L-Glutamine + H+ + Phosphate | cytoplasm | 6.3.1.2 | Glul.1 | -
glutathione oxidoreductase | Oxidized glutathione + H+ + NADPH → 2 Reduced glutathione + NADP+ | cytoplasm | - | Gsr.2 | -

Subsystem: Glutamate metabolism